A KEGG ortholog group

[Reactions catalysed]
- NAD+ + H2O <=> Nicotinamide + ADP-ribose (R00102)

[Pathways]
- Nicotinate and nicotinamide metabolism (map00760)
- Metabolic pathways (map01100)

[Functional classification]
- Enzymes > 3. Hydrolases > 3.2  Glycosylases > 3.2.2  Hydrolysing N-glycosyl compounds > 3.2.2.5  this ortholog

The ortholog described above: NAD+ glycohydrolase
KEGG ortholog K18153
Symbol: nga
EC: 3.2.2.5

[Cross-references]
- GO: 0003953

[References]
- Ajdic D et al. The NAD-glycohydrolase (nga) gene of Streptococcus pyogenes. FEMS Microbiol Lett 191:235-41 (2000) doi:10.1111/j.1574-6968.2000.tb09345.x
